N(7)-methylguanine-tRNA biosynthesis in Pseudoalteromonas translucida (strain TAC 125)

Class: tRNA modification

Member: tRNA (guanine-N(7)-)-methyltransferase, gene trmB (PSHAa0553), UniProt Q3ILJ1, EC 2.1.1.33
  guanosine(46) in tRNA + S-adenosyl-L-methionine = N(7)-methylguanosine(46) in tRNA + S-adenosyl-L-homocysteine [RHEA:42708]
  Function: Catalyzes the formation of N(7)-methylguanine at position 46 (m7G46) in tRNA.
  Evidence for the pathway: by sequence model
